Sulfamethazine
Homo sapiens, Comparative Toxicogenomics Database, MeSH D013418

Sulfamethazine results in increased activity of protein:
- CYP3A4, NR1I2 (PMID 12065438)

Interactions in context:
- NAT2 polymorphism affects the acetylation of Sulfamethazine (PMID 28516247)
- NAT2 protein results in increased acetylation of Sulfamethazine (PMID 12222688, 15627487, 15880531)
- NAT2 protein results in increased metabolism of Sulfamethazine (PMID 30358977)
